EC 3.2.1.126: coniferin beta-glucosidase

Reaction catalysed:
- 4-O-(beta-D-glucosyl)-(E)-coniferol + H2O = (E)-coniferol + D-glucose
Comments:
- Also hydrolyzes syringin, 4-cinnamyl alcohol beta-glucoside and, more slowly, some other aryl beta-glycosides.
- A plant cell-wall enzyme involved in the biosynthesis of lignin.
Class: Hydrolases (EC 3.-.-.-) > Glycosylases (EC 3.2.-.-) > Glycosidases, i.e. enzymes hydrolyzing O- and S-glycosyl compounds (EC 3.2.1.-)
Rhea reactions: 4-O-(beta-D-glucosyl)-(E)-coniferol + H2O = (E)-coniferol + D-glucose (RHEA:12252)

Swiss-Prot proteins (1 in 1 organisms):
- Pinus contorta (Shore pine) (Lodgepole pine): Q9ZT64
